Automatic matches of the figure's words to Homo sapiens gene names (unchecked): CD36, CAT, BDH1

Caption: Myocardial metabolic inflexibility in HFpEFThe heart in HFpEF exhibits significant metabolic inflexibility, characterized by impaired glucose oxidation and the uncoupling of glycolysis from glucose oxidation, leading to the accumulation of lactate and protons. The mismatch between fatty acid uptake and oxidation exacerbates lipotoxicity in cardiomyocytes. Additionally, insufficient ketone body oxidation and disrupted BCAA oxidation pathways further limit energy production, worsen insulin resistance, and contribute to the progression of HFpEF. HFpEF, heart failure with preserved ejection fraction; FFA, free fatty acid; FA-Ox, fatty acid oxidation; FACS, fatty acyl-CoA synthetase; TAG, triglyceride; LCAC, long-chain acylcarnitine; CAT, carnitine acyltransferase; LC-CoA, long-chain acyl-CoA; ETC, electron transport chain; ATP, adenosine triphosphate; HKs, hexokinases; Glu-6-P, glucose 6-phosphate; Fru-6-P, fructose 6-phosphate; Fru-1,6-P2, fructose 1,6-bisphosphate; PFK-1, phosphofructokinase-1; LDH, lactate dehydrogenase; PDH, pyruvate dehydrogenase; TCA, tricarboxylic acid; KBs, ketone bodies; βOHB, β-hydroxybutyrate; BDH1, β-hydroxybutyrate dehydrogenase 1; ACAC, acetoacetate; AcAc-CoA, acetoacetyl-CoA; BCAAs, branched-chain amino acids; BCATm, mitochondrial BCAAs aminotransferase; BCKA, branched-chain α-keto acid; BCKDH, branched-chain α-keto acid dehydrogenase. Created in BioRender. XIA, J. (2025) https://BioRender.com/p58o271
Paper: Unlocking metabolic flexibility in heart failure with preserved ejection fraction: Bridging fundamental mechanisms to clinical innovation. Junyan Xia, et al. iScience. 2025 Oct 17;28(10). PMC12570356, F2
Pathway figure: Unlocking metabolic flexibility in heart failure with preserved ejection fraction: Bridging fundamental mechanisms to clinical innovation
